3'-Demethylstaurosporine (cpd04552) in ModelSEED biochemistry

formula C27H25N4O3, charge 1, mass 453.0; SMILES C[NH2+][C@@H]1C[C@H]2O[C@@](C)([C@@H]1O)n1c3ccccc3c3c4c(c5c6ccccc6n2c5c31)C(=O)NC4; InChIKey YFYYWLWHOINTHH-FCHZLITKSA-O

Synonyms: (5S,6R,7R,9R)-6-hydroxy-5-methyl-7-methylazaniumyl-6,7,8,9,15,16-hexahydro-5H,14H-5,9-epoxy-4b,9a,15-triazadibenzo[b,h]cyclonona[1,2,3,4-jkl]cyclopenta[e]-as-indacen-14-one; (5S,6R,7R,9R)-6-hydroxy-N,5-dimethyl-14-oxo-6,7,8,9,15,16-hexahydro-5H,14H-5,9-epoxy-4b,9a,15-triazadibenzo[b,h]cyclonona[1,2,3,4-jkl]cyclopenta[e]-as-indacen-7-aminium; 3'-O-demethyl-staurosporine; 3'-Demethoxy-3'-hydroxystaurosporine; 3'-demethyl-staurosporine; 3'-demethylstaurosporinium cation; DMSTP

KEGG C07349; MetaCyc 3-DEMETHYLSTAUROSPORINE; ChEBI 57473

Formed in:
- S-Adenosyl-L-methionine + 3'-O-demethyl-4'-N-demethyl-staurosporine <=> S-Adenosyl-homocysteine + H+ + 3'-Demethylstaurosporine (rxn21226)
Consumed in:
- S-Adenosyl-L-methionine + 3'-Demethylstaurosporine <=> S-Adenosyl-homocysteine + H+ + Staurosporine (rxn04010, EC 2.1.1.139)